MNXR197246: L-2-amino-4-chloropent-4-enoate dehydrochlorinase

Reaction: 2-oxopent-4-enoate + H(+) + NH4(+) + chloride = L-2-amino-4-chloropent-4-enoate + H2O
Mass and charge balanced.
EC numbers: 4.5.1.4 (L-2-amino-4-chloropent-4-enoate dehydrochlorinase)

The same reaction in each source database:
- MetaCyc 4.5.1.4-RXN: H2O + L-2-amino-4-chloropent-4-enoate => 2-oxopent-4-enoate + ammonium + chloride + H+
- Rhea 11620: L-2-amino-4-chloropent-4-enoate + H2O = 2-oxopent-4-enoate + chloride + NH4(+) + H(+)
